Pathway figure: Phenylpropane Metabolic Pathway Illustrates in flavonoids accumulation and lignin synthesis in Populus wilsonii
Paper: Chromosome-scale genome assembly provides insights into the molecular mechanisms of tissue development of Populus wilsonii. Chaofeng Li, et al. Commun Biol. 2022;5:1125. PMC9596445, F5
Candidate Homo sapiens genes, from OCR of the figure and alias matching: F3, CAD, COMT, PRX

Caption: The lignin and flavonoid biosynthesis pathways have a common precursor. Expanded genes are shown in red. Enzyme abbreviations: CM chorismate mutase, ADT arogenate dehydratase, PAL phenylalanine ammonia-lyase, C4H cinnamate-4-hydroxylase, 4CL 4-coumarate CoA ligase, HCT quinate shikimate p-hydroxycinnamoyl transferase; C3H, 4-coumarate 3-hydroxylase; CCoAOMT, caffeoyl-CoA O-methyltransferase, COMT caffeic acid/5-hydroxyconiferaldehyde O-methyltransferase, CSE caffeoyl shikimate esterase, CCR cinnamoyl-CoA reductase, F5H ferulate 5‐hydroxylase, CAD cinnamyl alcohol dehydrogenase, LAC laccase, PRX peroxidase, CHS chalcone synthase, CHI chalcone isomerase, F3H flavanone 3-hydroxylase, F3′H flavonoid 3′-hydroxylase, F3′5′H flavonoid 3′5′-hydroxylase, DFR dihydroflavonol 4-reductase, ANR anthocyanidin reductase, ANS anthocyanidin synthase, FLS Flavonol synthase, FNSII Flavone synthase II, FOMT Flavonoid O-methyltransferase, ICS Isochorismate synthase, LAR Leucoanthocyanidin reductase, UFGT flavonoid 3-O-glucosyltransferase. Heatmap showing the expression level of candidate genes involved in flavonoids accumulation and lignin synthesis in different tissues of Populus wilsonii. The FPKM values are log2-based. Red and blue indicate high and low expression levels, respectively. Each tissue for heatmap for had three biological replicates.
